Curated chemical-gene interactions, Comparative Toxicogenomics Database
Organism: Homo sapiens

The compound results in increased expression of:
- GPX4, SOD2 (PMID 29107684)

Effects on cell and tissue processes:
- the compound results in increased apoptotic process, in Gingiva, Fibroblasts (PMID 29107684)
- the compound results in decreased cell growth, in Gingiva, Fibroblasts (PMID 29107684)
- the compound results in increased cellular response to DNA damage stimulus, in Gingiva, Fibroblasts (PMID 29107684)
- the compound results in increased negative regulation of mitotic cell cycle, in Gingiva, Fibroblasts (PMID 29107684)
- the compound results in increased reactive oxygen species biosynthetic process, in Gingiva, Fibroblasts (PMID 29107684)

Compound: diethylene glycol dimethacrylate monomer (MeSH C047521)
